Functional roles, each with the reactions it catalyses.

Aminoacyl-histidine dipeptidase (Peptidase D) (EC 3.4.13.3)
  H2O + Cys-Gly <=> Glycine + L-Cysteine (rxn00650)
  H2O + ala-L-asp-L <=> L-Alanine + L-Aspartate (rxn12633)
  H2O + gly-glu-L <=> L-Glutamate + Glycine (rxn12634)
  H2O + Gly-Met <=> Glycine + L-Methionine (rxn12635)
  H2O + H+ + met-L-ala-L <=> L-Alanine + L-Methionine (rxn12636)
  H2O + gly-asp-L <=> Glycine + L-Aspartate (rxn12637)
  H2O + gly-pro-L <=> Glycine + L-Proline (rxn12638)
  H2O + Ala-Gln <=> L-Alanine + L-Glutamine (rxn12639)
  H2O + ala-L-glu-L <=> L-Glutamate + L-Alanine (rxn12640)
  H2O + L-alanylglycine <=> Glycine + L-Alanine (rxn12641)
  H2O + Ala-His <=> L-Alanine + H+ + L-Histidine (rxn12642)
  H2O + Ala-Leu <=> L-Alanine + L-Leucine (rxn12643)
  H2O + ala-L-Thr-L <=> L-Alanine + L-Threonine (rxn12644)
  H2O + gly-asn-L <=> Glycine + L-Asparagine (rxn12645)
  H2O + Gly-Gln <=> Glycine + L-Glutamine (rxn12646)
  H2O + Gly-Cys <=> Glycine + L-Cysteine (rxn12844)
  H2O + Gly-Leu <=> Glycine + L-Leucine (rxn12845)
  H2O + Gly-Phe <=> Glycine + L-Phenylalanine (rxn12846)
  H2O + Gly-Tyr <=> Glycine + L-Tyrosine (rxn12847)
Aminopeptidase YpdF (MP-, MA-, MS-, AP-, NP- specific)
  H2O + Cys-Gly <=> Glycine + L-Cysteine (rxn00650)
  H2O + ala-L-asp-L <=> L-Alanine + L-Aspartate (rxn12633)
  H2O + gly-glu-L <=> L-Glutamate + Glycine (rxn12634)
  H2O + Gly-Met <=> Glycine + L-Methionine (rxn12635)
  H2O + H+ + met-L-ala-L <=> L-Alanine + L-Methionine (rxn12636)
  H2O + gly-asp-L <=> Glycine + L-Aspartate (rxn12637)
  H2O + gly-pro-L <=> Glycine + L-Proline (rxn12638)
  H2O + Ala-Gln <=> L-Alanine + L-Glutamine (rxn12639)
  H2O + ala-L-glu-L <=> L-Glutamate + L-Alanine (rxn12640)
  H2O + L-alanylglycine <=> Glycine + L-Alanine (rxn12641)
  H2O + Ala-His <=> L-Alanine + H+ + L-Histidine (rxn12642)
  H2O + Ala-Leu <=> L-Alanine + L-Leucine (rxn12643)
  H2O + ala-L-Thr-L <=> L-Alanine + L-Threonine (rxn12644)
  H2O + gly-asn-L <=> Glycine + L-Asparagine (rxn12645)
  H2O + Gly-Gln <=> Glycine + L-Glutamine (rxn12646)
  H2O + Gly-Cys <=> Glycine + L-Cysteine (rxn12844)
  H2O + Gly-Leu <=> Glycine + L-Leucine (rxn12845)
  H2O + Gly-Phe <=> Glycine + L-Phenylalanine (rxn12846)
  H2O + Gly-Tyr <=> Glycine + L-Tyrosine (rxn12847)
Asp-X dipeptidase
  H2O + Cys-Gly <=> Glycine + L-Cysteine (rxn00650)
  H2O + ala-L-asp-L <=> L-Alanine + L-Aspartate (rxn12633)
  H2O + gly-glu-L <=> L-Glutamate + Glycine (rxn12634)
  H2O + Gly-Met <=> Glycine + L-Methionine (rxn12635)
  H2O + H+ + met-L-ala-L <=> L-Alanine + L-Methionine (rxn12636)
  H2O + gly-asp-L <=> Glycine + L-Aspartate (rxn12637)
  H2O + gly-pro-L <=> Glycine + L-Proline (rxn12638)
  H2O + Ala-Gln <=> L-Alanine + L-Glutamine (rxn12639)
  H2O + ala-L-glu-L <=> L-Glutamate + L-Alanine (rxn12640)
  H2O + L-alanylglycine <=> Glycine + L-Alanine (rxn12641)
  H2O + Ala-His <=> L-Alanine + H+ + L-Histidine (rxn12642)
  H2O + Ala-Leu <=> L-Alanine + L-Leucine (rxn12643)
  H2O + ala-L-Thr-L <=> L-Alanine + L-Threonine (rxn12644)
  H2O + gly-asn-L <=> Glycine + L-Asparagine (rxn12645)
  H2O + Gly-Gln <=> Glycine + L-Glutamine (rxn12646)
  H2O + Gly-Cys <=> Glycine + L-Cysteine (rxn12844)
  H2O + Gly-Leu <=> Glycine + L-Leucine (rxn12845)
  H2O + Gly-Phe <=> Glycine + L-Phenylalanine (rxn12846)
  H2O + Gly-Tyr <=> Glycine + L-Tyrosine (rxn12847)
Cytosol aminopeptidase PepA (EC 3.4.11.1)
  H2O + Cys-Gly <=> Glycine + L-Cysteine (rxn00650)
  H2O + ala-L-asp-L <=> L-Alanine + L-Aspartate (rxn12633)
  H2O + gly-glu-L <=> L-Glutamate + Glycine (rxn12634)
  H2O + Gly-Met <=> Glycine + L-Methionine (rxn12635)
  H2O + H+ + met-L-ala-L <=> L-Alanine + L-Methionine (rxn12636)
  H2O + gly-asp-L <=> Glycine + L-Aspartate (rxn12637)
  H2O + gly-pro-L <=> Glycine + L-Proline (rxn12638)
  H2O + Ala-Gln <=> L-Alanine + L-Glutamine (rxn12639)
  H2O + ala-L-glu-L <=> L-Glutamate + L-Alanine (rxn12640)
  H2O + L-alanylglycine <=> Glycine + L-Alanine (rxn12641)
  H2O + Ala-His <=> L-Alanine + H+ + L-Histidine (rxn12642)
  H2O + Ala-Leu <=> L-Alanine + L-Leucine (rxn12643)
  H2O + ala-L-Thr-L <=> L-Alanine + L-Threonine (rxn12644)
  H2O + gly-asn-L <=> Glycine + L-Asparagine (rxn12645)
  H2O + Gly-Gln <=> Glycine + L-Glutamine (rxn12646)
  H2O + Gly-Cys <=> Glycine + L-Cysteine (rxn12844)
  H2O + Gly-Leu <=> Glycine + L-Leucine (rxn12845)
  H2O + Gly-Phe <=> Glycine + L-Phenylalanine (rxn12846)
  H2O + Gly-Tyr <=> Glycine + L-Tyrosine (rxn12847)
Membrane alanine aminopeptidase N (EC 3.4.11.2)
  H2O + Cys-Gly <=> Glycine + L-Cysteine (rxn00650)
  H2O + ala-L-asp-L <=> L-Alanine + L-Aspartate (rxn12633)
  H2O + gly-glu-L <=> L-Glutamate + Glycine (rxn12634)
  H2O + Gly-Met <=> Glycine + L-Methionine (rxn12635)
  H2O + H+ + met-L-ala-L <=> L-Alanine + L-Methionine (rxn12636)
  H2O + gly-asp-L <=> Glycine + L-Aspartate (rxn12637)
  H2O + gly-pro-L <=> Glycine + L-Proline (rxn12638)
  H2O + Ala-Gln <=> L-Alanine + L-Glutamine (rxn12639)
  H2O + ala-L-glu-L <=> L-Glutamate + L-Alanine (rxn12640)
  H2O + L-alanylglycine <=> Glycine + L-Alanine (rxn12641)
  H2O + Ala-His <=> L-Alanine + H+ + L-Histidine (rxn12642)
  H2O + Ala-Leu <=> L-Alanine + L-Leucine (rxn12643)
  H2O + ala-L-Thr-L <=> L-Alanine + L-Threonine (rxn12644)
  H2O + gly-asn-L <=> Glycine + L-Asparagine (rxn12645)
  H2O + Gly-Gln <=> Glycine + L-Glutamine (rxn12646)
  H2O + Gly-Cys <=> Glycine + L-Cysteine (rxn12844)
  H2O + Gly-Leu <=> Glycine + L-Leucine (rxn12845)
  H2O + Gly-Phe <=> Glycine + L-Phenylalanine (rxn12846)
  H2O + Gly-Tyr <=> Glycine + L-Tyrosine (rxn12847)
Peptidase B (EC 3.4.11.23)
  H2O + Cys-Gly <=> Glycine + L-Cysteine (rxn00650)
  H2O + ala-L-asp-L <=> L-Alanine + L-Aspartate (rxn12633)
  H2O + gly-glu-L <=> L-Glutamate + Glycine (rxn12634)
  H2O + Gly-Met <=> Glycine + L-Methionine (rxn12635)
  H2O + H+ + met-L-ala-L <=> L-Alanine + L-Methionine (rxn12636)
  H2O + gly-asp-L <=> Glycine + L-Aspartate (rxn12637)
  H2O + gly-pro-L <=> Glycine + L-Proline (rxn12638)
  H2O + Ala-Gln <=> L-Alanine + L-Glutamine (rxn12639)
  H2O + ala-L-glu-L <=> L-Glutamate + L-Alanine (rxn12640)
  H2O + L-alanylglycine <=> Glycine + L-Alanine (rxn12641)
  H2O + Ala-His <=> L-Alanine + H+ + L-Histidine (rxn12642)
  H2O + Ala-Leu <=> L-Alanine + L-Leucine (rxn12643)
  H2O + ala-L-Thr-L <=> L-Alanine + L-Threonine (rxn12644)
  H2O + gly-asn-L <=> Glycine + L-Asparagine (rxn12645)
  H2O + Gly-Gln <=> Glycine + L-Glutamine (rxn12646)
  H2O + Gly-Cys <=> Glycine + L-Cysteine (rxn12844)
  H2O + Gly-Leu <=> Glycine + L-Leucine (rxn12845)
  H2O + Gly-Phe <=> Glycine + L-Phenylalanine (rxn12846)
  H2O + Gly-Tyr <=> Glycine + L-Tyrosine (rxn12847)

The SEED subsystem above is Protein degradation.
Class: Protein Metabolism > Protein degradation